RNF222: innate immunity interactions
Curated in InnateDB. Organism: Homo sapiens.

- RNF2 (RING1B) physically associates with RNF222 (physical association). anti bait coimmunoprecipitation, epithelial cell, prostate gland, PMID 24457600